Organism: Mycobacterium tuberculosis (strain ATCC 25618 / H37Rv)

Sub-pathway: L-glutamate from 2-oxoglutarate and L-glutamine (NADP(+) route)
Step 1 of 1: Glutamate synthase [NADPH] large chain, gene gltB (Rv3859c), UniProt P96218, EC 1.4.1.13
  2 L-glutamate + NADP(+) = L-glutamine + 2-oxoglutarate + NADPH + H(+) [RHEA:15501]
  Cofactors: [3Fe-4S] cluster, FAD, FMN
  Regulation: Activity is stimulated by unphosphorylated GarA.
Step 1 of 1: Glutamate synthase [NADPH] small chain, gene gltD (Rv3858c), UniProt P9WN19, EC 1.4.1.13
  2 L-glutamate + NADP(+) = L-glutamine + 2-oxoglutarate + NADPH + H(+) [RHEA:15501]
  Cofactors: [4Fe-4S] cluster

Pathway: L-glutamate biosynthesis via GLT pathway (amino-acid biosynthesis) in Mycobacterium tuberculosis (strain ATCC 25618 / H37Rv).
